Automatic matches of the figure's words to Homo sapiens gene names (unchecked): SMAD7, SMURF2, SMAD4, SMAD2, SMAD3, GRB2, RHEB, PDK1, PTEN, TSC2, TSC1, CTNNB1, APC, STAT3
Automatic matches of the figure's words to Mus musculus gene names (unchecked): Smad7, Smurf2, Smad4, Smad2, Smad3, ras, Grb2, Rheb, Pdk1, Pten, Tsc2, Tsc1, Ctnnb1, Apc, Stat3

Caption: Signaling pathway diagram of ADSC-Exos promoting wound healing. A: TGF-β signaling pathway; B: ERK/MAPK signaling pathway; C: PI3K/Akt signaling pathway; D: Wnt/β-catenin signaling pathway; E: JAK-STAT signaling pathway. ADSC-Exos: exosomes derived from adipose stem cell; TGFβ: transforming growth factor beta; ERK: extracellular regulated protein kinases; MAPK: mitogen-activated protein kinases; PI3K: phosphatidylinositol 3-kinases; JAK: Janus kinase; STAT: signal transducer and activator of transcription; SARA: subacute ruminal acidosis; GRB: Growth factor receptor-bound protein; SOS: son of sevenless factor.
Paper: Free-cell therapeutics and mechanism of exosomes from adipose-derived stem cells in promoting wound healing: current understanding and future applications. Na Liu, et al. Chin Med J (Engl). 2022 Aug 5;135(15):1803-1805. PMC9521765, F1
Pathway figure: Free-cell therapeutics and mechanism of exosomes from adipose-derived stem cells in promoting wound healing: current understanding and future applications
